MNXR202219: reaction in the MetaNetX namespace

Reaction: reduced [NADPH--hemoprotein reductase] + O2 + 32-hydroxy-24,25-dihydrolanosterol = oxidized [NADPH--hemoprotein reductase] + 32-oxo-24,25-dihydrolanosterol + 2 H2O
Not balanced or not checked.
Compounds:
- reduced [NADPH--hemoprotein reductase] (MNXM1090405; rheaG:11964)
- O2 (MNXM735438; chebi:15379), O2, charge 0, SMILES O=O
- 32-hydroxy-24,25-dihydrolanosterol (MNXM739724; chebi:87057), C30H52O2, charge 0, SMILES CC(C)CCC[C@@H](C)[C@H]1CC[C@@]2(CO)C3=C(CC[C@]12C)[C@@]1(C)CC[C@H](O)C(C)(C)[C@@H]1CC3
- oxidized [NADPH--hemoprotein reductase] (MNXM1090406; rheaG:11965)
- 32-oxo-24,25-dihydrolanosterol (MNXM739722; chebi:87060), C30H50O2, charge 0, SMILES CC(C)CCC[C@@H](C)[C@H]1CC[C@@]2(C=O)C3=C(CC[C@]12C)[C@@]1(C)CC[C@H](O)C(C)(C)[C@@H]1CC3
- H2O (WATER; mnx:WATER), H2O, charge 0, SMILES [H]O[H]

The same reaction in each source database:
- Rhea 75087: 32-hydroxy-24,25-dihydrolanosterol + reduced [NADPH--hemoprotein reductase] + O2 = 32-oxo-24,25-dihydrolanosterol + oxidized [NADPH--hemoprotein reductase] + 2 H2O + H(+)
